antimycin intermediate 3-[AntD polyketide synthase] (cpd48790) in ModelSEED biochemistry

formula C31H43N5O16PR3S, charge 0; SMILES *[NH2+][C@@H](COP(=O)([O-])OCC(C)(C)[C@@H](O)C(=O)NCCC(=O)NCCSC(=O)[C@H](*)C(=O)[C@H](C)OC(=O)[C@@H](NC(=O)c1cccc(NC=O)c1O)[C@@H](C)O)C(*)=O

MetaCyc Intermediate-3-AntD

Formed in:
- NADP + antimycin intermediate 4-[AntD polyketide synthase] <=> NADPH + H+ + antimycin intermediate 3-[AntD polyketide synthase] (rxn57465)
- H+ + a 2-carboxy-CoA + a holo [AntD polyketide synthase] + antimycin intermediate 2-[AntC non-ribosomal peptide synthase] <=> CoA + CO2 + an [AntC non-ribosomal peptide synthase] + antimycin intermediate 3-[AntD polyketide synthase] (rxn58080)